Ligand: Slc29a2+Nt5e
Organism: Mus musculus

Receptors in cell-cell communication lists:
1. Adora1 (Adenosine receptor A1): listed by CellChatDB v2; Adenosine signalling; non-protein signaling; PMID 32514149
2. Adora2a (Adenosine receptor A2a): listed by CellChatDB v2; Adenosine signalling; non-protein signaling; PMID 32514153
3. Adora2b (Adenosine receptor A2b): listed by CellChatDB v2; Adenosine signalling; non-protein signaling; PMID 32514157
4. Adora3 (Adenosine receptor A3): listed by CellChatDB v2; Adenosine signalling; non-protein signaling; PMID 32514161